Reactions with no subsystem in Candida albicans (part 15 of 17)
Subsystem of MirhakkakSchaeuble2021 - a Candida albicans genome-scale metabolic model reconstruction (BioModels MODEL2110210002), a genome-scale metabolic model of Candida albicans. It holds 3082 reactions and 770 genes.

- NADH + 2-methyl-3-oxopropanoic acid -> NAD(+) + 3-hydroxy-2-methylpropanoate in the cytosol. r814AORYZAER02047, encoded by HPD1 [CAALFM_C602890CA].
- alpha-D-ribose 1,5-bisphosphate <-> D-ribulose-1,5-bisphosphate in the cytosol. ribulose 1,5-bisphosphate isomerase, no gene assigned.
- oxygen + D-ribulose-1,5-bisphosphate -> 3-phospho-D-glycerate + 2-phosphoglycolate in the cytosol. D-Ribulose 1,5-bisphosphate oxygenase, no gene assigned.
- H2O + 2-phosphoglycolate -> phosphate + glycolate in the cytosol. r715iSS884R01334, no gene assigned.
- S-methyl-5-thio-alpha-D-ribose 1-phosphate -> H2O + 5-(methylsulfanyl)-2,3-dioxopentyl phosphate in the cytosol. r0608iAL1006R07392, encoded by CAALFM_C502820CA.
- H2O + 5-(methylsulfanyl)-2,3-dioxopentyl phosphate -> phosphate + 1,2-dihydroxy-5-(methylthio)pent-1-en-3-one in the cytosol. r735iLC915R07395, encoded by CAALFM_C201860CA.
- oxygen + 1,2-dihydroxy-5-(methylthio)pent-1-en-3-one -> formate + carbon monoxide + 3-(methylthio)propanoate in the cytosol. 1,2-dihydroxy-5-(methylthio)pent-1-en-3-one:oxygen oxidoreductase, encoded by CAALFM_C111100WA.
- oxygen + 1,2-dihydroxy-5-(methylthio)pent-1-en-3-one -> formate + 4-methylthio-2-oxobutanoate in the cytosol. r104iLC915R07364, encoded by CAALFM_C111100WA.
- 5-(methylsulfanyl)-2,3-dioxopentyl phosphate <-> 2-Hydroxy-3-keto-5-methylthiopentenyl-1-phosphate in the cytosol. 2,3-diketo-5-methylthiopentyl-1-phosphate enolase, encoded by CAALFM_C201860CA.
- H2O + 2-Hydroxy-3-keto-5-methylthiopentenyl-1-phosphate -> phosphate + 1,2-dihydroxy-5-(methylthio)pent-1-en-3-one in the cytosol. 2-hydroxy-3-keto-5-methylthiopentenyl-1-phosphate phophatase, encoded by CAALFM_C201860CA.
- S-methyl-5-thio-alpha-D-ribose 1-phosphate <-> S-methyl-5-thio-D-ribulose 1-phosphate in the cytosol. r0087YCM606R04420, encoded by CAALFM_C201160WA.
- S-methyl-5-thio-D-ribulose 1-phosphate -> H2O + 5-(methylsulfanyl)-2,3-dioxopentyl phosphate in the cytosol. r0086YCM606R07392, encoded by CAALFM_C502820CA.
- NADPH + 2,3-Dihydrofisetin -> NADP(+) + 5-Deoxyleucocyanidin in the cytosol. 5-deoxyleucocyanidin:NADP+ 4-oxidoreductase, no gene assigned.
- GA51 -> GA51-catabolite in the cytosol. (gibberellin-1),2-oxoglutarate:oxygen oxidoreductase (2beta-hydroxylating), no gene assigned.
- ADP + 2'-Deoxy-5-hydroxymethylcytidine-5'-diphosphate <-> ATP + 2'-deoxy-5-hydroxymethylcytidine-5'-phosphate in the cytosol. ATP:5-hydroxymethyldeoxycytidylate phosphotransferase, no gene assigned.
- diphosphate + L-serine <-> phosphate + O-phospho-L-serine in the cytosol. diphosphate:L-serine O-phosphotransferase, no gene assigned.
- H2O + O-phospho-L-serine <-> phosphate + L-serine in the cytosol. r0917YCM606R00582, encoded by SER2 [CAALFM_C202690WA].
- L-serine -> CO2 + ethanolamine in the cytosol. r1558AORYZAE, encoded by ARO10 [CAALFM_CR06860CA].
- L-serine -> pyruvate + NH3 in the cytosol. r0689YCM606R00220, encoded by ILV1 [CAALFM_C206190WA] or CHA1 [CAALFM_C201270WA] or CAALFM_C306280WA.
- NADPH + L-glyceraldehyde -> NADP(+) + glycerol in the cytosol. r392AORYZAE, no gene assigned.
- CoA + L-2-acetamido-6-oxoheptanedioate -> H2O + acetyl-CoA + (S)-2,3,4,5-tetrahydrodipicolinate in the cytosol. Acetyl-CoA:L-2,3,4,5-tetrahydrodipicolinate N2-acetyltransferase, encoded by CAALFM_CR04240CA.
- H2O + (S)-2,3,4,5-tetrahydrodipicolinate -> L-2-Amino-6-oxoheptanedioate in the cytosol. rxn03012, no gene assigned.
- H2O + 3-Sulfinylpyruvate -> pyruvate + sulfite in the cytosol. 3SULFINYLPYRUVATESPONRXNMetaCyc, no gene assigned.
- 2 NADPH + folic acid -> 2 NADP(+) + tetrahydrofolate in the cytosol. dihydrofolate reductase, encoded by DFR1 [CAALFM_C703130CA].
- NADPH + folic acid -> NADP(+) + dihydrofolate in the cytosol. Dihydrofolate:NADP+ oxidoreductase, encoded by DFR1 [CAALFM_C703130CA].
- NADPH + D-alpha-glutamyl phosphate -> NADP(+) + phosphate + L-Glutamate 5-semialdehyde in the cytosol. r702ANIDULANS, encoded by PRO2 [CAALFM_C307220CA].
- H2O + GA24 <-> CO2 + gibberellin A9 in the cytosol. (gibberellin-44),2-oxoglutarate:oxygen oxidoreductase, no gene assigned.
- H2O + gibberellin A9 <-> gibberellin A20 in the cytosol. rxn04205, no gene assigned.
- 2 NADPH + 2 oxygen + (+)-dihydrokaempferol -> 2 H2O + 2 NADP(+) + dihydromyricetin in the cytosol. dihydrokaempferol,NADPH:oxygen oxidoreductase, no gene assigned.
- NADPH + oxygen + (+)-dihydrokaempferol -> H2O + NADP(+) + (+)-taxifolin in the cytosol. dihydrokaempferol,NADPH:oxygen oxidoreductase (3'-hydroxylating), no gene assigned.
- NADPH + 3,7,4'-Trihydroxyflavanone -> NADP(+) + 5-Deoxyleucopelargonidin in the cytosol. 5-deoxyleucopelargonidin:NADP+ 4-oxidoreductase, no gene assigned.
- H2O2 + 3,5-diiodo-L-tyrosine + 3-Iodo-L-tyrosine <-> 2 H2O + 2-aminoacrylate + T3 in the cytosol. Iodide:hydrogen-peroxide oxidoreductase, no gene assigned.
- H2O + 2-aminoacrylate -> L-serine in the cytosol. L-Serine hydro-lyase (deaminating), encoded by CHA1 [CAALFM_C201270WA] or CAALFM_C306280WA.
- 2-(alpha-Hydroxyethyl)thiamine diphosphate -> thiamin diphosphate + acetaldehyde in the cytosol. rxn00544, encoded by PDC11 [CAALFM_C406570CA].
- 5-amino-6-(D-ribitylamino)uracil + 2-hydroxy-3-oxobutyl phosphate -> 2 H2O + phosphate + 6,7-dimethyl-8-(1-D-ribityl)lumazine in the cytosol. r0967YCM606R04457, encoded by RIB4 [CAALFM_C105560WA].
- CO2 + [Dihydrolipoyllysine-residue succinyltransferase] S-succinyldihydrolipoyllysine -> 2-oxoglutarate + Enzyme N6-(lipoyl)lysine in the cytosol. r0091iAL1006R01700, encoded by KGD1 [CAALFM_C300880WA].
- CoA + [Dihydrolipoyllysine-residue succinyltransferase] S-succinyldihydrolipoyllysine -> succinyl-CoA + Enzyme N6-(dihydrolipoyl)lysine in the cytosol. r403iLC915R02570, encoded by KGD2 [CAALFM_CR07420WA].
- 4-aminobutanal -> H2O + 1-pyrroline in the cytosol. rxn05118, no gene assigned.
- 2 NADPH + 2 oxygen + L-arginine -> 2 H2O + 2 NADP(+) + L-citrulline + oxidonitrate(1-) in the cytosol. r650AORYZAE, no gene assigned.
- NADPH + oxygen + L-arginine -> H2O + NADP(+) + N-(omega)-Hydroxyarginine in the cytosol. L-arginine,NADPH:oxygen oxidoreductase (N-(omega)-hydroxyarginine-forming), no gene assigned.
- NADPH + 2 oxygen + 2 N-(omega)-Hydroxyarginine -> 2 H2O + NADP(+) + 2 L-citrulline + 2 nitric oxide in the cytosol. N-(omega)-Hydroxyarginine,NADPH:oxygen oxidoreductase (nitric-oxide-forming), no gene assigned.
- NADH + 2 oxygen + 2 nitric oxide -> NAD(+) + 2 nitrate in the cytosol. r116iLC915R05724, encoded by YHB1 [CAALFM_CR07790CA].
- NADH + nitrate -> H2O + NAD(+) + nitrite in the cytosol. r527AORYZAER00794, no gene assigned.
- NADPH + nitrate -> H2O + NADP(+) + nitrite in the cytosol. R1011ANIGERR00796, no gene assigned.
- NADPH + 2 oxygen + 2 nitric oxide -> NADP(+) + 2 nitrate in the cytosol. nitric oxide, NADPH2:oxygen oxidoreductase, encoded by YHB1 [CAALFM_CR07790CA].
- H2O + L-arginine -> L-ornithine + urea in the cytosol. R342ANIGERR00551, encoded by CAR1 [CAALFM_C504490CA].
- L-arginine + H2O -> NH3 + L-citrulline in the cytosol. ARGININEDEIMINASERXNMetaCyc, no gene assigned.
- oxygen + quercetin -> carbon monoxide + 2-(3,4-dihydroxybenzoyloxy)-4,6-dihydroxybenzoic acid in the cytosol. quercetin:oxygen 2,3-oxidoreductase (decyclizing), no gene assigned.
- 3-oxo-24-ethyl-cholest-5-ene <-> 3-oxo-24-ethyl-cholest-4-ene in the cytosol. RXN12790MetaCyc, no gene assigned.
- NADH + Ubiquinone -> NAD(+) + ubiquinol in the cytosol. r0770YCM606R02163, no gene assigned.
- Bathorhodopsin <-> Lumirhodopsin in the cytosol. rxn03415, no gene assigned.
- Lumirhodopsin <-> Metarhodopsin in the cytosol. rxn04144, no gene assigned.
- NADH + 3-Oxo-OPC8-CoA -> NAD(+) + 3-Hydroxy-OPC8-CoA in the cytosol. rxn07680, no gene assigned.
- NADPH + oxygen + tamoxifen -> H2O + NADP(+) + 4-Hydroxytamoxifen in the cytosol. rxn11795, encoded by DIT2 [CAALFM_CR04630CA].
- NADH + 2 ferrileghemoglobin -> NAD(+) + 2 ferroleghemoglobin in the cytosol. NADH:ferrileghemoglobin oxidoreductase, no gene assigned.
- NADH + 3alpha,7alpha-dihydroxy-24-oxo-5beta-cholestanoyl CoA -> NAD(+) + (24R,25R)-3alpha,7alpha,24-trihydroxy-5beta-cholestanoyl CoA in the cytosol. 3alpha,7alpha,24-trihydroxy-5beta-cholestanoyl-CoA:NAD+ oxidoreductase, encoded by IFE1 [CAALFM_C104750WA] or IFE2 [CAALFM_CR05340CA] or FOX2 [CAALFM_C300810CA] or CAALFM_C401510WA.
- H2O + (24E)-3alpha,7alpha-dihydroxy-5beta-cholest-24-enoyl-CoA <-> (24R,25R)-3alpha,7alpha,24-trihydroxy-5beta-cholestanoyl CoA in the cytosol. 3alpha,7alpha,24-trihydroxy-5beta-cholestanoyl-CoA hydro-lyase [3alpha,7alpha-dihydroxy-5beta-cholest-24-enoyl-CoA-forming], no gene assigned.
- H2O + 4-nitrophenyl phosphate <-> phosphate + 4-nitrophenol in the cytosol. r721iLC915R03024, encoded by CAALFM_C400700CA or CAALFM_C108780WA or PHO13 [CAALFM_C209490WA] or PHO15 [CAALFM_C107230WA] or PHO8 [CAALFM_C110430WA] or LTP1 [CAALFM_C108260CA] or PHO113 [CAALFM_CR02180WA] or PHO112 [CAALFM_CR02400WA].
- NADH + Dehydrospermidine -> NAD(+) + spermidine in the cytosol. spermidine:NAD+ oxidoreductase, no gene assigned.
- H2O + gamma-linolenoyl-CoA -> CoA + gamma-linolenate in the cytosol. rxn11716, no gene assigned.
- (2R,3R)-3-Methylglutamyl-5-semialdehyde-N6-lysine <-> H2O + L-pyrrolysine in the cytosol. L-pyrrolysine synthase, no gene assigned.
- CoA + Spirodilactone -> 4-(2'-carboxyphenyl)-4-oxobutyryl-CoA in the cytosol. rxn03755, no gene assigned.
- (2S)-2-amino-3-oxo-4-phosphonooxybutanoate -> CO2 + 3-amino-1-hydroxyacetone-1-phosphate in the cytosol. rxn05116, no gene assigned.
- H2O + UDP-2,4-bis(acetamido)-2,4,6-trideoxy-beta-L-altropyranose <-> UDP + 2,4-Bis(acetamido)-2,4,6-trideoxy-beta-L-altropyranose in the cytosol. UDP-2,4-bis(acetamido)-2,4,6-trideoxy-beta-L-altropyranose hydrolase, no gene assigned.
- 2 H2O + 2-amino-5-oxocyclohex-1-enecarboxyl-CoA <-> CoA + CO2 + NH3 + 1,4-Cyclohexanedione in the cytosol. rxn03835, no gene assigned.
- H2O + 2,6-Dihydroxy-N-methylmyosmine -> 2,6-dihydroxypseudooxynicotine in the cytosol. rxn07737, no gene assigned.
- ADP + phosphate + 10-Formyltetrahydrofolylpolyglutamate -> ATP + L-glutamate + 10-Formyltetrahydrofolyl L-glutamate in the cytosol. 10-formyltetrahydropteroyldiglutamate:L-glutamate gamma-ligase (ADP-forming), encoded by CAALFM_C204380CA.
- NADH + oxygen + estrone -> H2O + NAD(+) + 2-Hydroxyestrone in the cytosol. rxn01694, encoded by DIT2 [CAALFM_CR04630CA].
- 2 H2O + dihydrosanguinarine -> 6-hydroxyprotopine in the cytosol. rxn03216, no gene assigned.
- H2O2 + NH3 + 1-Methyl-delta(1)-pyrrolinium -> oxygen + N-methylputrescine in the cytosol. primary-amine oxidase, encoded by AMO1 [CAALFM_C203120WA] or AMO2 [CAALFM_C206700WA].
- H2O + oxygen + N-methylputrescine -> H2O2 + NH3 + N-methylaminobutanal in the cytosol. N-methylputrescine oxidase, encoded by AMO1 [CAALFM_C203120WA] or AMO2 [CAALFM_C206700WA].
- H2O + 7-Methylguanosine 5'-diphosphate <-> phosphate + N7-methylguanosine 5'-phosphate in the cytosol. R09878, no gene assigned.
- H2O + 7-Methylguanosine 5'-triphospho-5'-polynucleotide <-> N7-methylguanosine 5'-phosphate + Polynucleotide 5'-diphosphate in the cytosol. m7G5'ppp5'N m7GMP phosphohydrolase, no gene assigned.
- 3 CO2 + 1-Methyl-delta(1)-pyrrolinium <-> 5 H2O + hygrine in the cytosol. RXN8252MetaCyc, no gene assigned.
- hygrine <-> tropinone in the cytosol. rxn04564, no gene assigned.
- NADPH + tropinone -> NADP(+) + tropine in the cytosol. pseudotropine:NADP+ 3-oxidoreductase, no gene assigned.
- tropine + (R)-phenyllactyl-CoA <-> CoA + littorine in the cytosol. (R)-phenyllactyl-CoA:tropine O-phenyllactyltransferase, encoded by CAALFM_CR04240CA.
- littorine <-> L-hyoscyamine in the cytosol. littorine mutase, no gene assigned.
- NADH + 11beta-Hydroxyandrost-4-ene-3,17-dione -> NAD(+) + 11beta,17beta-Dihydroxy-4-androsten-3-one in the cytosol. 11beta,17beta-dihydroxy-4-androsten-3-one:NAD+ 17-oxidoreductase, encoded by CAALFM_CR06070WA.
- ATP + kanamycin A <-> ADP + Kanamycin 3'-phosphate in the cytosol. ATP:kanamycin 3'-O-phosphotransferase, no gene assigned.
- 9,10-EOT -> 10-OPDA in the cytosol. rxn07656, no gene assigned.
- oxygen + 2 ubiquinol -> 2 H2O + 2 Ubiquinone in the cytosol. R308ANIGERR09504, no gene assigned.
- 2 H2O + 2 D-Urobilin -> oxygen + 2 D-Urobilinogen in the cytosol. D-urobilinogen:oxygen oxidoreductase, no gene assigned.
- NADH + oxygen -> NAD(+) + H2O2 in the cytosol. NADH:oxygen oxidoreductase, no gene assigned.
- H2O + D-2,3-diketo-4-deoxy-epi-inositol <-> 5-dehydro-2-deoxy-D-gluconate in the cytosol. R503RXNMetaCyc, no gene assigned.
- ATP + 5-dehydro-2-deoxy-D-gluconate <-> ADP + 5-dehydro-2-deoxy-D-gluconate 6-phosphate in the cytosol. N5DEHYDRO2DEOXYGLUCONOKINASERXNMetaCyc, no gene assigned.
- H2O + betanidin -> leucodopachrome + betalamate in the cytosol. R08821, no gene assigned.
- L-dopaquinone + leucodopachrome -> L-dopa + L-dopachrome in the cytosol. rxn02609, no gene assigned.
- oxygen + L-dopa <-> 4,5-seco-Dopa in the cytosol. 3,4-Dihydroxy-L-phenylalanine:oxygen 4,5-oxidoreductase, no gene assigned.
- 4,5-seco-Dopa <-> H2O + betalamate in the cytosol. R08837, no gene assigned.
- NADPH + D-xylose -> NADP(+) + xylitol in the cytosol. r1093YCM606R01431, encoded by GRE3 [CAALFM_C502930CA].
- oxygen + (S)-dihydroorotate -> H2O2 + orotate in the cytosol. r0339YCM606, no gene assigned.
- NADH + Perillaldehyde -> NAD(+) + (-)-perillyl alcohol in the cytosol. Perillyl-alcohol:NAD+ oxidoreductase, no gene assigned.
- H2O + N-acetyl-L,L-2,6-diaminopimelate -> acetate + L,L-diaminopimelate in the cytosol. N6-Acetyl-LL-2,6-diaminoheptanedioate amidohydrolase, no gene assigned.
- L,L-diaminopimelate <-> meso-diaminopimelate in the cytosol. LL-2,6-Diaminoheptanedioate 2-epimerase, no gene assigned.
- meso-diaminopimelate -> CO2 + L-lysine in the cytosol. meso-2,6-Diaminoheptanedioate carboxy-lyase, no gene assigned.
- H2O + 3-hydroxy-2-methylpropanoyl-CoA -> CoA + 3-hydroxy-2-methylpropanoate in the cytosol. r813AORYZAER03352, encoded by EHD3 [CAALFM_C103320CA].
- NADH + 3-Carbamoyl-2-phenylpropionaldehyde -> NAD(+) + 2-Phenyl-1,3-propanediol monocarbamate in the cytosol. 2-phenyl-1,3-propanediol monocarbamate:NAD+ oxidoreductase, encoded by ADH2 [CAALFM_C108330CA].
- Ubiquinone + FADH2 -> FAD + ubiquinol in the cytosol. R325ANIGER, no gene assigned.
- ATP + RNA <-> diphosphate + AMP + RNA(circular) in the cytosol. polyribonucleotide ligase (cyclizing, AMP-forming), encoded by LIG1 [CAALFM_C702060WA].
- H2O + oxygen + cadaverine -> H2O2 + NH3 + 5-Aminopentanal in the cytosol. r241iLC915R06740, encoded by AMO1 [CAALFM_C203120WA] or AMO2 [CAALFM_C206700WA].
- H2O + 2-Descarboxy-betanidin -> betalamate + 2-Descarboxy-cyclo-dopa in the cytosol. R08834, no gene assigned.
- 3 H2O + 6 Deoxynucleoside triphosphate <-> 7 diphosphate + 2 DNA in the cytosol. Deoxynucleoside triphosphate:DNA deoxynucleotidyltransferase, encoded by TERT [CAALFM_C108130CA] or POL3 [CAALFM_C702790CA] or POL2 [CAALFM_CR07000CA] or POL1 [CAALFM_C304300CA] or REV3 [CAALFM_C306080WA].
- 2 H2O + ATP + 2 5'-Phospho-DNA <-> 2 diphosphate + AMP + 2 DNA in the cytosol. (Deoxyribonucleotide)n:5'-phospho-(deoxyribonucleotide)m ligase (AMP-forming), encoded by CAALFM_C300830CA or LIG4 [CAALFM_C203030WA].
- FADH2 + trans-2-Enoyl-OPC8-CoA -> FAD + OPC8-CoA in the cytosol. rxn07678, encoded by PXP2 [CAALFM_C301930WA] or POX1-3 [CAALFM_C301960CA] or POX1 [CAALFM_C603560WA].
- ATP + CoA + 3-oxo-2-(cis-2'-pentenyl)-cyclopentane-1-octanoate <-> diphosphate + AMP + OPC8-CoA in the cytosol. 3-oxo-2-(2'-[Z]-pentenyl)cyclopentane-1-octanoate CoA ligase, no gene assigned.
- H2O + oxygen + aminoacetone -> H2O2 + methylglyoxal + NH3 in the cytosol. r0200YCM606R02529, encoded by AMO1 [CAALFM_C203120WA] or AMO2 [CAALFM_C206700WA].
- NADH + methylglyoxal -> NAD(+) + lactaldehyde in the cytosol. r36iLC915R02531, no gene assigned.
- NADPH + methylglyoxal -> NADP(+) + (S)-lactaldehyde in the cytosol. r0688YCM606R02260, encoded by GRP2 [CAALFM_C502860CA].
- NADPH + methylglyoxal -> NADP(+) + D-Lactaldehyde in the cytosol. R70ANIGER, no gene assigned.
- NADH + oxygen + ethylnitronate -> H2O + NAD(+) + acetaldehyde + nitrite in the cytosol. r1161iAL1006R00025, encoded by CAALFM_C703780CA.
- CoA + (6Z,9Z,12Z,15Z,18Z)-3-Oxotetracosapenta-6,9,12,15,18-enoyl-CoA -> acetyl-CoA + (4Z,7Z,10Z,13Z,16Z)-Docosapentaenoyl-CoA in the cytosol. rxn07743, encoded by POT1-2 [CAALFM_C200780WA] or FOX3 [CAALFM_C301460CA] or POT1 [CAALFM_CR00150CA].
- ATP + 2-dehydro-3-deoxy-D-gluconate <-> ADP + 2-dehydro-3-deoxy-D-gluconate-6-phosphate in the cytosol. ATP:2-dehydro-3-deoxy-D-gluconate 6-phosphotransferase, no gene assigned.
- 1-Nitro-7-hydroxy-8-glutathionyl-7,8-dihydronaphthalene -> glutathione + 1-Nitronaphthalene-7,8-oxide in the cytosol. 1-nitro-7-hydroxy-8-glutathionyl-7,8-dihydronaphthalene glutathione-lyase (epoxide-forming), encoded by URE2 [CAALFM_C204710CA] or GTT13 [CAALFM_C303580CA] or GTT12 [CAALFM_C303600CA] or GTT11 [CAALFM_C303720WA] or GTT1 [CAALFM_C305630WA] or GST2 [CAALFM_C402990CA] or GST1 [CAALFM_C406900WA] or GST3 [CAALFM_CR06460WA].
- H2O + hydantoin <-> N-carbamoylglycine in the cytosol. dihydropyrimidinase, no gene assigned.
- H2O + 2,4-Diamino-6-hydroxylaminotoluene -> 2,4-Diamino-6-nitrotoluene in the cytosol. rxn07824, no gene assigned.
- NADH + D-xylulose -> NAD(+) + D-arabinitol in the cytosol. R157ANIGERR05604, no gene assigned.
- ATP + UDP-N-acetylmuramoyl-L-alanyl-D-glutamate + D-lysine <-> ADP + phosphate + UDP-N-acetylmuramoyl-L-alanyl-D-glutamyl-D-lysine in the cytosol. UDP-N-acetylmuramoyl-L-alanyl-D-glutamate:D-lysine alpha-ligase (ADP-forming), no gene assigned.
- (5Z,8Z,11Z,13E)-(15S)-15-hydroperoxyicosa-5,8,11,13-tetraenoate <-> 15H-11,12-EETA in the cytosol. rxn04848, encoded by DIT2 [CAALFM_CR04630CA].
- NADH + D-xylulose -> NAD(+) + xylitol in the cytosol. r1092YCM606R01896, encoded by XYL2 [CAALFM_CR10840CA].
- H2O + guanosine 3'-diphosphate 5'-triphosphate <-> phosphate + guanosine 3',5'-bis(diphosphate) in the cytosol. r1069AORYZAER03409, encoded by CAALFM_C206110WA.
- L-dopaquinone -> leucodopachrome in the cytosol. rxn11972, no gene assigned.
- (S)-dihydroorotate + Ubiquinone -> orotate + ubiquinol in the cytosol. r0338YCM606, no gene assigned.
- H2O + 2-Chloro-5-methyl-cis-dienelactone <-> 2-Chloro-5-methylmaleylacetate in the cytosol. RXN-10106, no gene assigned.
- all-trans neurosporene <-> beta-zeacarotene in the cytosol. carotenoid beta-end group lyase (decyclizing), no gene assigned.
- beta-zeacarotene <-> 7,8-Dihydro-beta-carotene in the cytosol. carotenoid beta-end group lyase (decyclizing), no gene assigned.
- H2O + (5Z,8Z,11Z,14Z,17Z)-Icosapentaenoyl-CoA -> CoA + (5Z,8Z,11Z,14Z,17Z)-eicosapentaenoate in the cytosol. acyl-CoA thioesterase, no gene assigned.
- oxygen + D-arabinono-1,4-lactone <-> H2O2 + dehydro-D-arabinono-1,4-lactone in the cytosol. r0319YCM606R02715, encoded by ALO1 [CAALFM_CR09790WA].
- H2O + GTP -> diphosphate + GMP in the cytosol. r1064AORYZAER00426, encoded by CAALFM_C106800WA.
- CoA + [Dihydrolipoyllysine-residue acetyltransferase] S-acetyldihydrolipoyllysine -> acetyl-CoA + Enzyme N6-(dihydrolipoyl)lysine in the cytosol. r333iLC915R02569, encoded by LAT1 [CAALFM_C701640WA].
- H2O + trans-3-Chloro-2-propenal -> trans-3-Chloroacrylic acid in the cytosol. rxn03552, encoded by CAALFM_C100410CA or ALD5 [CAALFM_C202970CA] or CAALFM_C702010CA.
- H2O + UDP -> phosphate + UMP in the cytosol. r0790YCM606R00155, encoded by CAALFM_C406230CA.
- H2O + acetamide -> acetate + NH3 in the cytosol. Acetamide amidohydrolase, encoded by CAALFM_C602660CA or CAALFM_C701670WA or CAALFM_C702920WA.
- D-allose-6-phosphate <-> D-Allulose 6-phosphate in the cytosol. Allose 6-phosphate isomerase, encoded by RKI1 [CAALFM_C301480CA].
- ATP + selenate <-> diphosphate + adenosine 5'-phosphoselenate in the cytosol. ATP:sulfate adenylyltransferase, encoded by MET3 [CAALFM_C113870WA].
- ATP + adenosine 5'-phosphoselenate <-> ADP + 3'-Phosphoadenosine-5'-phosphoselenate in the cytosol. ATP:adenylylsulfate 3'-phosphotransferase, encoded by MET14 [CAALFM_C500430WA].
- dihydroxyfumarate -> CO2 + 3-hydroxypyruvate in the cytosol. rxn01012, no gene assigned.
- H2O + 2',3'-Cyclic UMP <-> uridine 2'-monophosphate in the cytosol. RXN12060MetaCyc, encoded by CAALFM_CR06690CA.
- H2O + uridine 2'-monophosphate -> phosphate + uridine in the cytosol. RXN14510MetaCyc, encoded by CAALFM_C101400CA or ISN1 [CAALFM_C101650WA] or SAC1 [CAALFM_C109990WA] or CAALFM_C303860WA or CAALFM_C400880WA or CAALFM_C504360CA or CAALFM_C603040CA.
- NADPH + oxygen + N-Desmethyltamoxifen -> H2O + NADP(+) + 4-Hydroxy-N-desmethyltamoxifen in the cytosol. rxn11798, encoded by DIT2 [CAALFM_CR04630CA].
- H2O + 2,5-dichloro-trans-dienelactone -> 2,5-dichloromaleylacetate in the cytosol. 4-carboxymethylenebut-2-en-4-olide lactonohydrolase, no gene assigned.
- cis-syn Thymine dimer <-> Two adjacent thymine residues (in DNA) in the cytosol. deoxyribocyclobutadithymine thymine-lyase, no gene assigned.
- H2O + digalacturonate -> 2 D-galacturonate in the cytosol. rxn05122, no gene assigned.
- 2 H2O + 3 4-(4-deoxy-alpha-D-galact-4-enuronosyl)-D-galacturonate -> 2 pectate in the cytosol. (1->4)-alpha-D-galacturonan reducing-end-disaccharide-lyase, no gene assigned.
- peptidylproline (omega = 180) <-> peptidylproline (omega = 0) in the cytosol. Peptidylproline cis-trans-isomerase, encoded by CYP5 [CAALFM_C306360CA] or ESS1 [CAALFM_C104410CA] or CAALFM_C113260WA or CAALFM_C305550CA or CPR3 [CAALFM_C202320CA] or CAALFM_C303830WA or RRD1 [CAALFM_C307080WA] or RBP1 [CAALFM_C702570CA] or CPR6 [CAALFM_CR10670WA] or CAALFM_C103790CA or CYP1 [CAALFM_C702380CA].
- (5Z,8Z,11Z,13E)-(15S)-15-hydroperoxyicosa-5,8,11,13-tetraenoate <-> 11H-14,15-EETA in the cytosol. rxn04849, encoded by DIT2 [CAALFM_CR04630CA].
- H2O + NADH <-> (R)-NADHX in the cytosol. RXN12754MetaCyc, no gene assigned.
- (R)-NADHX <-> (S)-NADHX in the cytosol. NADHX epimerase, encoded by CAALFM_C102220CA.
- ATP + (S)-NADHX -> NADH + ADP + phosphate in the cytosol. (6S)-6beta-hydroxy-1,4,5,6-tetrahydronicotinamide-adenine dinucleotide hydro-lyase (ATP-hydrolysing, NADH-forming), encoded by CAALFM_C602030CA.
- ADP + (S)-NADHX -> NADH + phosphate + AMP in the cytosol. (S)-NADHX dehydratase, no gene assigned.
- (4R)-7-Hydroxy-4-isopropenyl-7-methyl-2-oxo-oxepanone <-> (3R)-3-isopropenyl-6-oxoheptanoate in the cytosol. R09392, no gene assigned.
- ATP + tagatose 6-phosphate <-> ADP + D-tagatofuranose 1,6-bisphosphate in the cytosol. r279AORYZAE, encoded by PFK2 [CAALFM_C701800CA] and PFK1 [CAALFM_C504810WA].
- H2O + coumaraldehyde <-> 3,4-Dihydroxycinnamaldehyde in the cytosol. rxn04433, encoded by COQ6 [CAALFM_C103550CA] and CAALFM_C501290CA.
- H2O + oxygen + D-2-Amino-5-guanidinovaleric acid -> H2O2 + NH3 + 2-ketoarginine in the cytosol. D-Arginine:oxygen oxidoreductase (deaminating), encoded by DAO1 [CAALFM_C103670CA].
- H2O + GTP <-> Formamidopyrimidine nucleoside triphosphate in the cytosol. r806iLC915R00428, encoded by CAALFM_C504720CA.
- H2O + Formamidopyrimidine nucleoside triphosphate -> formate + 2,5-Diaminopyrimidine nucleoside triphosphate in the cytosol. r808iLC915R05046, encoded by CAALFM_C504720CA.
- 2,5-Diaminopyrimidine nucleoside triphosphate <-> 2,5-Diamino-6-(5'-triphosphoryl-3',4'-trihydroxy-2'-oxopentyl)-amino-4-oxopyrimidine in the cytosol. r809iLC915R05048, encoded by CAALFM_C504720CA.
- 2,5-Diamino-6-(5'-triphosphoryl-3',4'-trihydroxy-2'-oxopentyl)-amino-4-oxopyrimidine <-> H2O + 7,8-dihydroneopterin 3'-triphosphate in the cytosol. r807iLC915R04639, encoded by CAALFM_C504720CA.
- 3 H2O + 7,8-dihydroneopterin 3'-triphosphate -> 3 phosphate + 7,8-dihydroneopterin in the cytosol. r0188YCM606R04620, encoded by CAALFM_C108780WA or PHO8 [CAALFM_C110430WA].
- 7,8-dihydroneopterin -> glycolaldehyde + 2-amino-6-(hydroxymethyl)-7,8-dihydropteridin-4-ol in the cytosol. r0347YCM606R03504, encoded by FOL1 [CAALFM_C500770CA].
- H2O + 2',3'-Cyclic nucleotide <-> Nucleoside 2'-phosphate in the cytosol. Nucleoside-2',3'-cyclic-phosphate 2'-nucleotidohydrolase, encoded by CAALFM_CR06690CA.
- H2O + amaranthin -> betalamate + cyclo-Dopa-glucuronylglucoside in the cytosol. R08818, no gene assigned.
- (3S)-3-Hydroxyacyl-CoA <-> H2O + trans-2,3-didehydroacyl-CoA in the cytosol. (3S)-3-Hydroxyacyl-CoA hydro-lyase, no gene assigned.
- (3R)-3-Hydroxyacyl-CoA <-> H2O + trans-2,3-didehydroacyl-CoA in the cytosol. (3R)-3-hydroxyacyl-CoA hydro-lyase, no gene assigned.
- H2O + gamma-Glutamyl-3-aminopropiononitrile -> L-glutamate + 2-cyanoethylamine in the cytosol. gamma-Glutamyl-beta-aminopropiononitrile amidohydrolase, encoded by CIS2 [CAALFM_C100550WA] or ECM38 [CAALFM_C403540CA].
- NADPH + oxygen + estrone -> H2O + NADP(+) + 16alpha-Hydroxyestrone in the cytosol. rxn01696, encoded by (COQ6 [CAALFM_C103550CA] and CAALFM_C501290CA) or (DIT2 [CAALFM_CR04630CA] and DIT1 [CAALFM_CR04640WA]).
- NADPH + 16alpha-Hydroxyestrone -> NADP(+) + 1,3,5(10)-estratriene-3,16-alpha,17beta-triol in the cytosol. Estriol:NADP+ 17-oxidoreductase, encoded by CAALFM_CR06070WA.
- NADH + 16alpha-Hydroxyestrone -> NAD(+) + 1,3,5(10)-estratriene-3,16-alpha,17beta-triol in the cytosol. Estriol:NAD+ 17-oxidoreductase, encoded by CAALFM_CR06070WA.
- CoA + 5-methyl-3-oxo-4-hexenoyl-CoA -> acetyl-CoA + 3-methylbut-2-enoyl-CoA in the cytosol. 3-methylcrotonyl-CoA:acetyl-CoA C-acyltransferase, encoded by POT1-2 [CAALFM_C200780WA] or FOX3 [CAALFM_C301460CA] or POT1 [CAALFM_CR00150CA].
- 3-phosphonopyruvate -> phosphoenolpyruvate in the cytosol. Phosphoenolpyruvate 2,3-phosphonomutase, no gene assigned.
- NADPH + oxygen + 4,4-dimethyl-5alpha-cholest-7-en-3beta-ol -> H2O + NADP(+) + 4beta-hydroxymethyl-4alpha-methyl-5alpha-cholest-7-en-3beta-ol in the cytosol. 4,4-dimethyl-5a-cholest-7-en-3b-ol,hydrogen-donor:oxygen oxidoreductase (hydroxylating), no gene assigned.
- NADH + oxygen + 4beta-hydroxymethyl-4alpha-methyl-5alpha-cholest-7-en-3beta-ol -> 2 H2O + NAD(+) + 3beta-hydroxy-4beta-methyl-5alpha-cholest-7-ene-4alpha-carbaldehyde in the cytosol. 4beta-hydroxymethyl-4alpha-methyl-5alpha-cholest-7-en-3beta-ol,NADH:oxygen oxidoreductase (hydroxylating), encoded by ERG25 [CAALFM_CR02370WA].
- NADH + oxygen + 3beta-hydroxy-4beta-methyl-5alpha-cholest-7-ene-4alpha-carbaldehyde -> H2O + NAD(+) + 3beta-hydroxy-4beta-methyl-5alpha-cholest-7-ene-4alpha-carboxylate in the cytosol. 3beta-hydroxy-4beta-methyl-5alpha-cholest-7-ene-4alpha-carbaldehyde,NADH:oxygen oxidoreductase (hydroxylating), encoded by ERG25 [CAALFM_CR02370WA].
- NADPH + oxygen + 3beta-hydroxy-4beta-methyl-5alpha-cholest-7-ene-4alpha-carbaldehyde -> H2O + NADP(+) + 3beta-hydroxy-4beta-methyl-5alpha-cholest-7-ene-4alpha-carboxylate in the cytosol. 4,4-dimethyl-5a-cholest-7-en-3b-ol,hydrogen-donor:oxygen oxidoreductase (hydroxylating), no gene assigned.
- NADPH + oxygen + 4beta-hydroxymethyl-4alpha-methyl-5alpha-cholest-7-en-3beta-ol -> 2 H2O + NADP(+) + 3beta-hydroxy-4beta-methyl-5alpha-cholest-7-ene-4alpha-carbaldehyde in the cytosol. 4,4-dimethyl-5a-cholest-7-en-3b-ol,hydrogen-donor:oxygen oxidoreductase (hydroxylating), no gene assigned.
- ATP + 2-deoxy-D-ribose -> ADP + 2-deoxy-D-ribose 5-phosphate in the cytosol. r0332YCM606R02750, encoded by RBK1 [CAALFM_C112780WA].
- GTP + D-mannose 1-phosphate -> diphosphate + GDP-mannose in the cytosol. r0722YCM606R00885, encoded by SRB1 [CAALFM_C307950CA].
- CO2 + [Dihydrolipoyllysine-residue acetyltransferase] S-acetyldihydrolipoyllysine -> pyruvate + Enzyme N6-(lipoyl)lysine in the cytosol. r0022iAL1006R01699, encoded by PDA1 [CAALFM_C407110CA] and PDB1 [CAALFM_C404150CA].
- Orotidine 5'-phosphate -> CO2 + UMP in the cytosol. r0821YCM606R00965, encoded by URA3 [CAALFM_C301350CA].
- (3R)-3-Hydroxyacyl-CoA <-> H2O + cis-2,3-Dehydroacyl-CoA in the cytosol. (3R)-3-Hydroxyacyl-CoA hydro-lyase, no gene assigned.
- N-((R)-Pantothenoyl)-L-cysteine <-> CO2 + pantetheine in the cytosol. N-((R)-Pantothenoyl)-L-cysteine carboxy-lyase, no gene assigned.
- ATP + pantetheine -> ADP + pantetheine 4'-phosphate in the cytosol. ATP:pantothenate 4'-phosphotransferase, encoded by CAALFM_C602980CA.
- 3,4-Dihydro-3-hydroxy-4-S-glutathionyl bromobenzene -> glutathione + Bromobenzene-3,4-epoxide in the cytosol. 3,4-dihydro-3-hydroxy-4-S-glutathionyl bromobenzene glutathione-lyase (epoxide-forming), encoded by URE2 [CAALFM_C204710CA] or GTT13 [CAALFM_C303580CA] or GTT12 [CAALFM_C303600CA] or GTT11 [CAALFM_C303720WA] or GTT1 [CAALFM_C305630WA] or GST2 [CAALFM_C402990CA] or GST1 [CAALFM_C406900WA] or GST3 [CAALFM_CR06460WA].
- H2O + Irinotecan -> SN-38 + [1,4'-Bipiperidine]-1'-carboxylic acid in the cytosol. rxn12028, no gene assigned.
- H2O + Glycerophosphodiester -> Alcohol + sn-glycerol 3-phosphate in the cytosol. Glycerophosphodiester glycerophosphohydrolase, encoded by GDE1 [CAALFM_C504510WA].
- ROOH + 2 R'-SH <-> H2O + Alcohol + Oxidized thiol-containing reductant in the cytosol. thiol-containing-reductant:hydroperoxide oxidoreductase, encoded by AHP1 [CAALFM_C402410CA] or TRP99 [CAALFM_C105410CA] or AHP2 [CAALFM_C702390WA] or GPX3 [CAALFM_C107350CA] or TSA1B [CAALFM_C306330WA] or TSA1 [CAALFM_C306180CA].
- H2O + anserine -> beta-alanine + N(pi)-methyl-L-histidine in the cytosol. beta-alanyl-N(pi)-methyl-L-histidine hydrolase;; anserine hydrolase, no gene assigned.